ER-4ICD
Signalling relations curated in SPIKE. Organism: Homo sapiens.
The complex is composed of the estrogen receptor with a processed EGFR (after proteolyric processing)

Cancer Res. 2006 Aug 15;66(16):7991-8.

- Complex with members: ESR1, ERBB4